Organism: Homo sapiens
Source: CollecTRI2
Regulator class: candidate transcription cofactor
Content: signed links from curated resources and from text mining of abstracts (ExTRI2); counts in brackets are statements of an increase or a decrease

Activated targets (5):
- STMN1 (stathmin 1): ExTRI2; PMID 36484700
- MAPK1 (mitogen-activated protein kinase 1): ExTRI2; PMID 24680683
- CDKN1A (cyclin dependent kinase inhibitor 1A): ExTRI2 (2 up, 0 down); PMID 25592822
- PPP1R14B (protein phosphatase 1 regulatory inhibitor subunit 14B): ExTRI2 (2 up, 0 down); PMID 36484700
- MDM2 (MDM2 proto-oncogene): ExTRI2 (2 up, 0 down); PMID 37667747

Repressed targets (4):
- BCL2 (BCL2 apoptosis regulator): ExTRI2; PMID 24680683
- COL11A2 (collagen type XI alpha 2 chain): ExTRI2; PMID 24680683
- TP53 (tumor protein p53): ExTRI2 (6 up, 5 down); PMID 37667747, 21561866, 37371478, 34166715, 35073964, 30455122, 28928040
- CASP3 (caspase 3): ExTRI2; PMID 24680683

Regulator: RPS27A (ribosomal protein S27a)
